# Codeine (USP)
KEGG drug D00195
Also called: Codeine hydrate

Properties
- Formula: C18H21NO3. H2O
- Exact mass: 317.1627
- Mol weight: 317.38
- Source: Papaver somniferum

Efficacy
- Analgesic (narcotic), Antitussive, Opioid receptor agonist

Targets
- OPRM1

Pathways of the targets
- Neuroactive ligand-receptor interaction (hsa04080)

Metabolism
- Enzyme: UGT2B7, UGT2B4; CYP3A4, CYP2D6

Class
- Neuropsychiatric agent
- DG01564  Opioid receptor agonist
- DG01563  mu-Opioid receptor agonist
- Analgesic
- DG01984  Opioid analgesics
- Metabolizing enzyme substrate
- DG01644  CYP2D6 substrate
- DG01633  CYP3A/CYP3A4 substrate
- DG02913  CYP3A4 substrate
- DG02924  UGT substrate
- DG03189  UGT2B4 substrate
- DG03190  UGT2B7 substrate

Classification
- Anatomical Therapeutic Chemical (ATC) classification > R RESPIRATORY SYSTEM > R05 COUGH AND COLD PREPARATIONS > R05D COUGH SUPPRESSANTS, EXCL. COMBINATIONS WITH EXPECTORANTS > R05DA Opium alkaloids and derivatives > R05DA04 Codeine
- Risk category of Japanese OTC drugs > Designated second-class OTC drugs > Inorganic and organic chemicals > Codeine
- Risk category of Japanese OTC drugs > Second-class OTC drugs > Inorganic and organic chemicals > Codeine
- Drug groups > Neuropsychiatric agent > DG01564  Opioid receptor agonist > DG01563  mu-Opioid receptor agonist > DG01076  Codeine
- Drug groups > Analgesic > DG01984  Opioid analgesics > DG01076  Codeine
- Drug groups > Metabolizing enzyme substrate > DG01644  CYP2D6 substrate > DG01076  Codeine
- Drug groups > Metabolizing enzyme substrate > DG01633  CYP3A/CYP3A4 substrate > DG02913  CYP3A4 substrate > DG01076  Codeine
- Drug groups > Metabolizing enzyme substrate > DG02924  UGT substrate > DG03189  UGT2B4 substrate > DG01076  Codeine
- Drug groups > Metabolizing enzyme substrate > DG02924  UGT substrate > DG03190  UGT2B7 substrate > DG01076  Codeine
- Target-based classification of drugs > G Protein-coupled receptors > Rhodopsin family > Opioid > OPRM1
- Drug metabolizing enzymes and transporters [br08309.html] > Drug metabolizing enzymes

Comment
- Opium alkaloid
- Active form of prodrug: Morphine
- ATC code: R05DA04
- Chemical structure group: DG01076
- Product (DG01076): D02101<JP> D03580<US>
- Product (mixture): D11852<US> D11860<US>

Cross-references
- CAS: 6059-47-8
- PubChem: 7847263
- LigandBox: D00195
- J-GLOBAL: J244.866A
